dalcetrapib
Mus musculus, Comparative Toxicogenomics Database, MeSH C411602

Dalcetrapib results in increased activity of protein:
- Cyp2b10, Nr1i3 (PMID 22293087)

Dalcetrapib results in increased expression of mRNA:
- Cyp2b10 (PMID 22293087)

Effects on cell and tissue processes:
- dalcetrapib results in increased positive regulation of aldosterone biosynthetic process, in 3T3-L1 Cells (PMID 25617244)
- dalcetrapib results in increased positive regulation of superoxide anion generation, in 3T3-L1 Cells (PMID 25617244)
